Organism: Prochlorococcus marinus (strain SARG / CCMP1375 / SS120)

Member: Apolipoprotein N-acyltransferase, gene lnt (Pro_1366), UniProt Q7VAT8, EC 2.3.1.269
  N-terminal S-1,2-diacyl-sn-glyceryl-L-cysteinyl-[lipoprotein] + a glycerophospholipid = N-acyl-S-1,2-diacyl-sn-glyceryl-L-cysteinyl-[lipoprotein] + a 2-acyl-sn-glycero-3-phospholipid + H(+) [RHEA:48228]
  Location: Cell inner membrane; Multi-pass membrane protein
  Function: Catalyzes the phospholipid dependent N-acylation of the N-terminal cysteine of apolipoprotein, the last step in lipoprotein maturation.
  Evidence for the pathway: by sequence model

Pathway: lipoprotein biosynthesis (N-acyl transfer) (protein modification) in Prochlorococcus marinus (strain SARG / CCMP1375 / SS120).
